Reaction: NAD+ + H2O + Imidazole-4-acetaldehyde <-> NADH + H+ + Imidazole-4-acetate (SABIO-RK)

Homo sapiens: aldehyde dehydrogenase (NAD+) (EC 1.2.1.3).
  - NAD+ + H2O + Imidazole-4-acetaldehyde => NADH + H+ + Imidazole-4-acetate; rate law Michaelis-Menten; pH 7.4; concentration(NAD+) 0.0005 M, Km(Imidazole-4-acetaldehyde) 6.3e-05 M
Homo sapiens: aldehyde dehydrogenase (NAD+) (EC 1.2.1.3). Source: Human aldehyde dehydrogenase: metabolism of putrescine and histamine (PMID 3324802).
  - H2O + NAD+ + Imidazole-4-acetaldehyde => Imidazole-4-acetate + NADH + H+; tissue liver; rate law Michaelis-Menten; pH 7.4, 25 °C; Km(Imidazole-4-acetaldehyde) 2.5e-05 to 4e-05 M, concentration(NAD+) 0.001 M
  - H2O + Imidazole-4-acetaldehyde + NAD+ => NADH + Imidazole-4-acetate + H+; tissue liver; rate law Michaelis-Menten; pH 7.4, 25 °C; Km(Imidazole-4-acetaldehyde) 3.9e-05 M, Vmax 3e-06 mol s^-1 g^-1, concentration(NAD+) 0.0005 M
  - H2O + NAD+ + Imidazole-4-acetaldehyde => Imidazole-4-acetate + H+ + NADH; tissue liver; rate law Michaelis-Menten; pH 9, 25 °C; concentration(NAD+) 0.0005 M, Km(Imidazole-4-acetaldehyde) 5.1e-05 M, Vmax 8.667e-06 mol s^-1 g^-1
  - NAD+ + Imidazole-4-acetaldehyde + H2O => NADH + Imidazole-4-acetate + H+; tissue liver; rate law Michaelis-Menten; pH 7.4, 25 °C; concentration(Imidazole-4-acetaldehyde) 0.001 M, Km(NAD+) 6.5e-05 M
  - H2O + NAD+ + Imidazole-4-acetaldehyde => Imidazole-4-acetate + NADH + H+; tissue liver; rate law Michaelis-Menten; pH 9, 25 °C; Km(NAD+) 0.000116 M, concentration(Imidazole-4-acetaldehyde) 0.001 M
Homo sapiens: aldehyde dehydrogenase (NAD+) (EC 1.2.1.3), ALDH2 (P05091). Source: Human aldehyde dehydrogenase: metabolism of putrescine and histamine (PMID 3324802).
  - NAD+ + Imidazole-4-acetaldehyde + H2O => Imidazole-4-acetate + NADH + H+; tissue liver; rate law Michaelis-Menten; pH 7.4, 25 °C; concentration(NAD+) 0.001 M, Km(Imidazole-4-acetaldehyde) 2.5e-05 to 4e-05 M
  - H2O + NAD+ + Imidazole-4-acetaldehyde => Imidazole-4-acetate + H+ + NADH; tissue liver; rate law Michaelis-Menten; pH 7.4, 25 °C; concentration(NAD+) 0.0005 M, Km(Imidazole-4-acetaldehyde) 3.4e-05 M, Vmax 5.667e-06 mol s^-1 g^-1
  - NAD+ + Imidazole-4-acetaldehyde + H2O => NADH + Imidazole-4-acetate + H+; tissue liver; rate law Michaelis-Menten; pH 9, 25 °C; Km(Imidazole-4-acetaldehyde) 5.7e-05 M, concentration(NAD+) 0.0005 M, Vmax 2.25e-05 mol s^-1 g^-1
  - NAD+ + H2O + Imidazole-4-acetaldehyde => Imidazole-4-acetate + NADH + H+; tissue liver; rate law Michaelis-Menten; pH 7.4, 25 °C; Km(NAD+) 8.7e-05 M, concentration(Imidazole-4-acetaldehyde) 0.001 M
  - H2O + NAD+ + Imidazole-4-acetaldehyde => NADH + H+ + Imidazole-4-acetate; tissue liver; rate law Michaelis-Menten; pH 9, 25 °C; concentration(Imidazole-4-acetaldehyde) 0.001 M, Km(NAD+) 0.000168 M